Category: IG_MPZ;StructuralAndAdhesion
Organism: Homo sapiens
Source: Almen2009, classes

Members (3):
- MPZL1, MPZL2, MPZL3